Lupus Nephritis
Organism: Homo sapiens
Source: DisGeNet, disease

Members (4):
- FCGR3B, MMP2, MMP9, SERPING1